UDP-N-acetyl-alpha-D-glucosamine biosynthesis in Corynebacterium diphtheriae (strain ATCC 700971 / NCTC 13129 / Biotype gravis)

Class: Nucleotide-sugar biosynthesis

Sub-pathway: N-acetyl-alpha-D-glucosamine 1-phosphate from alpha-D-glucosamine 6-phosphate (route II)
Step 2 of 2: Bifunctional protein GlmU, gene glmU (DIP0904), UniProt Q6NI74, EC 2.7.7.23, 2.3.1.157
  alpha-D-glucosamine 1-phosphate + acetyl-CoA = N-acetyl-alpha-D-glucosamine 1-phosphate + CoA + H(+) [RHEA:13725]
  N-acetyl-alpha-D-glucosamine 1-phosphate + UTP + H(+) = UDP-N-acetyl-alpha-D-glucosamine + diphosphate [RHEA:13509]
  Cofactors: Mg(2+)
  Location: Cytoplasm
  Evidence for the pathway: by sequence model

Sub-pathway: UDP-N-acetyl-alpha-D-glucosamine from N-acetyl-alpha-D-glucosamine 1-phosphate
Step 1 of 1: Bifunctional protein GlmU, gene glmU (DIP0904), UniProt Q6NI74, EC 2.7.7.23, 2.3.1.157
  alpha-D-glucosamine 1-phosphate + acetyl-CoA = N-acetyl-alpha-D-glucosamine 1-phosphate + CoA + H(+) [RHEA:13725]
  N-acetyl-alpha-D-glucosamine 1-phosphate + UTP + H(+) = UDP-N-acetyl-alpha-D-glucosamine + diphosphate [RHEA:13509]
  Cofactors: Mg(2+)
  Location: Cytoplasm
  Function: Catalyzes the last two sequential reactions in the de novo biosynthetic pathway for UDP-N-acetylglucosamine (UDP-GlcNAc). The C-terminal domain catalyzes the transfer of acetyl group from acetyl coenzyme A to glucosamine-1-phosphate (GlcN-1-P) to produce N-acetylglucosamine-1-phosphate (GlcNAc-1-P), which is converted into UDP-GlcNAc by the transfer of uridine 5-monophosphate (from uridine 5-triphosphate), a reaction catalyzed by the N-terminal domain.
  Evidence for the pathway: by sequence model
